MNXR175029: xenobiotic-transporting ATPase

Reaction: H(+) [side 1] + ADP [side 1] + Rabelomycin [side 2] + phosphate [side 1] = ATP [side 1] + Rabelomycin [side 1] + H2O [side 1]
Mass and charge balanced. Transport between compartments.
EC numbers: 3.6.3.44 (Transferred entry: 7.6.2.2)

The same reaction in each source database:
- ModelSEED rxn18726 (xenobiotic-transporting ATPase; 3.6.3.44-RXN.ce.metaexp.CPD-12953_CPD-12953; ATP phosphohydrolase (steroid-exporting); ATP phosphohydrolase (xenobiotic-exporting); MDR protein; P-glycoprotein; PDR protein; multidrug-resistance protein; pleiotropic-drug-resistance protein; steroid-transporting ATPase): H2O [inside] + ATP [inside] + Rabelomycin [inside] = ADP [inside] + Phosphate [inside] + H+ [inside] + Rabelomycin [outside]
